# Hapalindole G
KEGG compound C21974

[Properties]
* Formula: C21H23ClN2
* Exact mass: 338.1550
* Mol weight: 338.87

[Reactions]
* Hapalindole U + 2-Oxoglutarate + Oxygen + Cl- <=> Hapalindole G + Succinate + CO2 + H2O (R12165, EC 1.14.20.14)
* Dimethylallyl diphosphate + Hapalindole G <=> Ambiguine A + Diphosphate (R13303, EC 2.5.1.159)

[Cross-references]
* PubChem: 376219007
